Pathway figure: Analysis of pathway map of Sesquiterpenoid and triterpenoid biosynthesis, Terpenoid backbone biosynthesis, Monoterpenoid biosynthesis and Diterpenoid biosynthesis
Paper: Salicylic Acid Enhances Cadmium Tolerance in Cornus alba L. Seedlings Through Leaf Transcriptional Regulation and Enhanced Root Heavy Metal Sequestration. Kai Qian, et al. Plants (Basel). 2026 Apr;15(7). PMC13074589, F5

Caption: Analysis of pathway map of Sesquiterpenoid and triterpenoid biosynthesis, Terpenoid backbone biosynthesis, Monoterpenoid biosynthesis and Diterpenoid biosynthesis. The red block represents up-regulated genes, the blue block represents down-regulated genes, and the white block represents all genes’ average
